RHEA:74371: nicotinate(in) + a carboxylate(out) = nicotinate(out) + a carboxylate(in)

Participants:
- nicotinate (inside): CHEBI:32544; formula C6H4NO2, charge -1; SMILES O=C([O-])c1cccnc1
- a carboxylate [carboxylic acid anion] (outside): CHEBI:29067; formula CO2R, charge -1; SMILES [1*]C(=O)[O-]
- nicotinate (outside): CHEBI:32544; formula C6H4NO2, charge -1; SMILES O=C([O-])c1cccnc1
- a carboxylate [carboxylic acid anion] (inside): CHEBI:29067; formula CO2R, charge -1; SMILES [1*]C(=O)[O-]
Reaction SMILES (left to right): O=C([O-])C1=CC=CN=C1.[1*]C(=O)[O-]>>O=C([O-])C1=CC=CN=C1.[1*]C(=O)[O-]
Status: approved, transport across a membrane, chemically balanced.
General form of 1 reaction(s):
- nicotinate(in) + urate(out) = nicotinate(out) + urate(in) (RHEA:72023)

Enzymes curated in Swiss-Prot (2 proteins, 2 organisms):
- Mus musculus (Mouse): Slc22a13, Solute carrier family 22 member 13 (Q6A4L0; curator inference; PMID:35144162)
- Rattus norvegicus (Rat): Slc22a13, Solute carrier family 22 member 13 (B2GV36; curator inference; PMID:35144162)

Literature: PMID:35144162
